A mathematical model (Mus sp.)

Compartments: compartment (size 1) NCIT:C94498

Species
- Cm: initial 0; BTO:0003435
- Ct: initial 0; NCIT:C177284
- T: initial 3e+06; NCIT:C9357

Reactions
1. R3_Cm activation into Ct: Cm => Ct
   modifier: T (raises the rate)
   rate = compartment * function_for_R3_R5(theta, T, Cm)
2. R6_Ct expansion: (nothing) => Ct
   modifier: Ct
   rate = compartment * function_for_indirect_stimulation(phi, Ct)
   NCIT:C157211
3. R4_Ct natural death: Ct => (nothing)
   rate = compartment * pi * Ct
   GO:0008219
4. R5_Ct inhibiton by Tumor: Ct => (nothing)
   modifier: T
   rate = compartment * function_for_R3_R5(alpha, T, Ct)
5. R1_Cm formation: (nothing) => Cm
   modifier: Ct (raises the rate)
   rate = compartment * function_for_indirect_stimulation(epsilon, Ct)
6. R2_Cm death: Cm => (nothing)
   rate = compartment * mu * Cm
   GO:0008219
7. R7_Tumor proliferation: (nothing) => T
   rate = compartment * function_for_R7(rho, T, beta)
   NCIT:C36294
8. R8_Tumor death by Ct: T => (nothing)
   modifier: Ct (raises the rate)
   rate = compartment * function_for_R3_R5(gamma, Ct, T)
   GO:0008219

Rules and equations
- alpha = {1.4617e-08 if ModelValue_9 = 1; otherwise {1.26166e-08 if ModelValue_10 = 1; otherwise 1.24851e-08}}

Functions
- function_for_R3_R5(par, T, Cm) = par * T * Cm
- function_for_R7(par, T, b) = par * T * (1 - b * T)
- function_for_indirect_stimulation(par, modifier) = par * modifier

Parameters
phi = 0.83 1/d; pi = 0.830054 1/d; epsilon = 1.59795 1/d; theta = 0.00023 cells/d; mu = 6.89e-07 1/d; rho = 0.507172 1/d; beta = 0 1/cells; gamma = 3.36539e-08 cells/d; Raji_IDO_CAT19 (Raji-IDO+CAT19) = 0; Raji_IDO_CART_19_1MT (Raji-IDO+CART-19+1MT) = 0; ModelValue_10 (Initial for Raji-IDO+CART-19+1MT) = 0; ModelValue_9 (Initial for Raji-IDO+CAT19) = 0

Initial assignments
- ModelValue_10 = Raji_IDO_CART_19_1MT
- ModelValue_9 = Raji_IDO_CAT19

Events
- event1: when time >= 7, set Ct = 10000000

This is Barros2021 - CARTmath, Mathematical Model of CAR-T Immunotherapy in Raji Cell Line (BioModels BIOMD0000001020).

Organism: Mus sp.
Publication: PMID 34208323
Annotated as: NCIT:C15262

A mathematical model (CART-math) studying the impact of CAR-T cells therapy on haematological cancer cell lines which in this case is RAJI.